Talin rod domain-containing protein 1 (TLNRD1) is a novel actin-bundling protein which promotes filopodia formation.
Source: Biofactoid, through Pathway Commons. Organism: Homo sapiens.
Genes (5): ACTB, APBB1IP, KANK1, RAPH1, TLNRD1
These relations were computed from reaction records, so a cited paper may support only one of the underlying steps.

Relations between its molecules:
- Each of ACTB, APBB1IP, KANK1, RAPH1 interacts with TLNRD1.